Calicheamicinone
KEGG compound C21337

[Properties]
* Formula: C18H17NO5S3
* Exact mass: 423.0269
* Mol weight: 423.5263

[Reactions]
* dTDP-4-hydroxyamino-4,6-dideoxy-alpha-D-glucose + Calicheamicinone <=> dTDP + Calicheamicin T0 (R11417, EC 2.4.1.-)

[Pathways]
* Biosynthesis of enediyne antibiotics (map01059)
* Metabolic pathways (map01100)
* Biosynthesis of secondary metabolites (map01110)

[Modules]
* Calicheamicin biosynthesis, calicheamicinone => calicheamicin (M00833)

[Cross-references]
* PubChem: 319902576
